5-amino-1-(5-phospho-D-ribosyl)imidazole-4-thiocarboxamide + 10-formyldihydrofolate = 6-thio-IMP + 7,8-dihydrofolate + H2O
Rhea reaction RHEA:62676

Left side:
- 5-amino-1-(5-phospho-D-ribosyl)imidazole-4-thiocarboxamide [5-amino-1-(5-phospho-D-ribosyl)imidazole-4-thiocarboxamide(2−)]: CHEBI:145873; formula C9H13N4O7PS, charge -2; SMILES NC(=S)c1ncn([C@@H]2O[C@H](COP(=O)([O-])[O-])[C@@H](O)[C@H]2O)c1N
- 10-formyldihydrofolate [10-formyldihydrofolate(2−)]: CHEBI:57452; formula C20H19N7O7, charge -2; SMILES Nc1nc2c(c(=O)[nH]1)N=C(CN(C=O)c1ccc(C(=O)N[C@@H](CCC(=O)[O-])C(=O)[O-])cc1)CN2
Right side:
- 6-thio-IMP [6-mercaptopurine riboside 5'-phosphate(2−)]: CHEBI:145875; formula C10H11N4O7PS, charge -2; SMILES O=P([O-])([O-])OC[C@H]1O[C@@H](n2cnc3c(=S)[nH]cnc32)[C@H](O)[C@@H]1O
- 7,8-dihydrofolate [dihydrofolate(2−)]: CHEBI:57451; formula C19H19N7O6, charge -2; SMILES Nc1nc2c(c(=O)[nH]1)N=C(CNc1ccc(C(=O)N[C@@H](CCC(=O)[O-])C(=O)[O-])cc1)CN2
- H2O [water]: CHEBI:15377; formula H2O, charge 0; SMILES O
Reaction SMILES (left to right): NC(=S)C1=C(N)N([C@@H]2O[C@H](COP(=O)([O-])[O-])[C@@H](O)[C@H]2O)C=N1.[H]C(=O)N(CC1=NC2=C(N=C(N)NC2=O)NC1)C1=CC=C(C(=O)N[C@@H](CCC(=O)[O-])C(=O)[O-])C=C1>>O=P([O-])([O-])OC[C@H]1O[C@@H](N2C=NC3=C2N=CNC3=S)[C@H](O)[C@@H]1O.NC1=NC2=C(N=C(CNC3=CC=C(C(=O)N[C@@H](CCC(=O)[O-])C(=O)[O-])C=C3)CN2)C(=O)N1.[H]O[H]
Status: approved, chemically balanced.

Enzymes curated in Swiss-Prot (1 proteins, 1 organisms):
- Homo sapiens (Human): ATIC, Bifunctional purine biosynthesis protein ATIC (P31939; physiological direction left-to-right; experimental; PMID:10985775)

Literature: PMID:10985775
